DOHMANN_ATH1-GENECHIP_DIFF
Arabidopsis thaliana, PlantGSEA

Represented on the atH1 GeneChip (Table S2 PubmedID:18434413)

Collection: Literature

Genes (145):
UVR3, KU70, AT5G28740, CAK4, DUT1, LIG1, UBC2, OGG1, REV3, AT1G29630, REV1, MSH3, AT3G02060, AT4G32700, AT5G57970, RAD4, AT1G27880, PHR1, MMZ2, AT4G17020, ATCSA-1, DDB1B, DDB2, AT1G52530, RPA1A,
RAD23D, ATRAD17, RAD23A, RECA1, UBC1, CYCH;1, ATXRCC1, UVH1, PARP1, RAD23B, RAD23C, CRY3, AT5G40450, AT1G18340, RPA70B, Pol{lambda}, RAD51B, RPA70D, AT3G07930, PCNA1, CIPK3, AT1G11780, AT5G44680, AT5G53770, MSH1,
MLH3, AT2G01440, UBC35, SRS2, TOR, AT3G28770, MET18, REV7, UNG, CRY2, RAD51, RECA3, MMZ1, UVH6, XRCC4, UBC3, RECQI1, CRY1, AT4G19130, AT4G12740, TIL2, RecQl3, NUDX1, RPA70C, AT1G49250,
AT3G12040, BRL1, NTH2, AT1G75090, CDKD1;1, AT4G08580, POLH, AT1G75230, SNM1, PMS1, PARP2, AT4G36050, AT4G30820, MLH1, MSH5, XRCC3, BARD1, PHR2, AT5G22470, RAD51C, AT1G65070, AT1G55750, CHR8, MMH-1, UEV1D-4,
RAD54, XRCC2, UVH3, DDB1A, AT4G17760, AT3G12710, ERCC1, RECQSIM, AT3G32920, AT1G49980, ATM, TIL1, MMZ3, AT3G50880, BRCA1, LIG6, MSH6, RAD51D, MSH4, AT3G48420, BRCA2(IV), RHL2, RAD50, RECQ4B, CEN2,
AT5G54090, ATR, AT1G02670, KU80, RPA2, ATNTH1, PCNA2, AT5G63960, DMC1, RPA32B, ARP, AT1G80850, RECQL2, AT3G14890, MRE11, CDKD1;3, RECQ4A, ATLIG4, RAD9, AT1G27410
